otx5 (ZFIN:ZDB-GENE-030508-1)
GO-CAM causal activity model. Organism: Danio rerio.

Annotated activities:
- otx5 acts causally upstream of or within circadian regulation of gene expression [PMID 11753388]
- otx5 acts causally upstream of or within positive regulation of DNA-templated transcription [PMID 15657039]
- otx5 has sequence-specific DNA binding; input nr1d1 [PMID 17872382]